Automatic matches of the figure's words to Homo sapiens gene names (unchecked): EGFR, PCNA, NOX1, CDK1, CDK2, CCNB1

Caption: Different signaling pathways related to EGFR activation induced by CTGF/EGFR interaction. CTGF binds to EGFR through its C-terminal module. This interaction activates the EGFR signaling pathway linked to the modulation of different pathways closely related with cell growth, oxidative process, inflammation, EMT, and fibrosis in renal damage.
Paper: Role of Epidermal Growth Factor Receptor (EGFR) and Its Ligands in Kidney Inflammation and Damage. Sandra Rayego-Mateos, et al. Mediators Inflamm. 2018;2018:8739473. PMC6323488, F3
Pathway figure: Different signaling pathways related to EGFR activation induced by CTGF/EGFR interaction
